# hsa-miR-603

Organism: Homo sapiens
Source: miRTarBase
Content: experimentally tested microRNA to target interactions; genes are those of the organism named

Repressed targets with strong evidence (7):
- CCND1 (cyclin D1): Immunoblot, Luciferase reporter assay, qRT-PCR; PMID 23384558
- CCND2 (cyclin D2): Immunoblot, Luciferase reporter assay, qRT-PCR; PMID 23384558
- EEF2K (eukaryotic elongation factor 2 kinase): Luciferase reporter assay, Western blot; PMID 28036267
- IGF1 (insulin like growth factor 1): Luciferase reporter assay, qRT-PCR, Western blot (site 5'UAUUUCUUGUCCCCAGUGUGUA3', 5'UAUUUCUUGUCCCCAGCGUGUA3'); Luciferase reporter assay, qRT-PCR, Western blot; PMID 26068646, 32361246
- NAMPT (nicotinamide phosphoribosyltransferase): Luciferase reporter assay, Western blotting, qRT-PCR (site GGAGCUGGGACUGCAAGUGUGUG); PMID 38234617
- SNHG12 (small nucleolar RNA host gene 12): Luciferase reporter assay, qRT-PCR (site CCAAGUUUCCUGGCAGUGUGUG); PMID 38234617
- TRAPPC2B (trafficking protein particle complex subunit 2B): Luciferase reporter assay; Luciferase reporter assay, Other; PMID 18835392

Weak evidence from HITS-CLIP, PMID 19536157 (15):
- RAPH1 (Ras association (RalGDS/AF-6) and pleckstrin homology domains 1)
- TPCN2 (two pore segment channel 2)
- SYNRG (synergin gamma)
- SPCS2 (signal peptidase complex subunit 2)
- SORBS3 (sorbin and SH3 domain containing 3)
- TRERF1 (transcriptional regulating factor 1)
- GRIN2A (glutamate ionotropic receptor NMDA type subunit 2A)
- NUP205 (nucleoporin 205)
- KCTD16 (potassium channel tetramerization domain containing 16)
- SPDYE1 (speedy/RINGO cell cycle regulator family member E1)
- RBM41 (RNA binding motif protein 41)
- C10orf71 (chromosome 10 open reading frame 71)
- PPARGC1A (PPARG coactivator 1 alpha)
- RIOX2 (ribosomal oxygenase 2)
- FRMPD3 (FERM and PDZ domain containing 3)

Weak evidence from HITS-CLIP, PMID 21572407 (21):
- ADAMTS9 (ADAM metallopeptidase with thrombospondin type 1 motif 9)
- B4GALT6 (beta-1,4-galactosyltransferase 6)
- C18orf32 (chromosome 18 open reading frame 32)
- CALHM5 (calcium homeostasis modulator family member 5)
- CCN4 (cellular communication network factor 4)
- CHAF1B (chromatin assembly factor 1 subunit B)
- FAM47E-STBD1 (FAM47E-STBD1 readthrough)
- FHIP2A (FHF complex subunit HOOK interacting protein 2A)
- GPR50 (G protein-coupled receptor 50)
- GREB1L (GREB1 like retinoic acid receptor coactivator)
- MTF1 (metal regulatory transcription factor 1)
- NR2C2 (nuclear receptor subfamily 2 group C member 2)
- PAPPA (pappalysin 1)
- SIK3 (SIK family kinase 3)
- SNRK (SNF related kinase)
- SRGAP2 (SLIT-ROBO Rho GTPase activating protein 2)
- STAM (signal transducing adaptor molecule)
- STYX (serine/threonine/tyrosine interacting protein)
- WDTC1 (WD and tetratricopeptide repeats 1)
- ZBED3 (zinc finger BED-type containing 3)
- ZNF264 (zinc finger protein 264)

Weak evidence from HITS-CLIP, PMID 22927820 (2):
- GPR21 (G protein-coupled receptor 21)
- P2RY1 (purinergic receptor P2Y1)

Weak evidence from HITS-CLIP, PMID 23313552 (14):
AIFM2, ALDH1A3, ARL2BP, CNKSR3, COBLL1, CRLS1, F2RL1, KHDC4, MOBP, MXD1, PAK6, PEAK1, RNMT, SAMD8

Weak evidence from HITS-CLIP, PMID 23824327 (248):
ZNF557, TIGIT, PTPN3, ADCYAP1R1, CHEK1, ATXN3, ASCC1, SLC5A7, FOXL1, LMX1A, CTTNBP2NL, QTMAN, KLHL3, HLF, TAS2R30, PHKA1, C1orf216, TAF8, PPM1A, PTP4A2, ICAM1, CA8, RORA, HIC2, B4GALT5,
SPATS2, KRTAP4-9, ABCG8, CACFD1, DSEL, CDK6, TCF15, SGIP1, MED24, GALNT17, CRB2, BAMBI, PPP1R1C, DOK6, ZNF428, CD99, TWIST1, NCOA3, ATP9A, TBCK, SLCO5A1, GATA6, BMP10, FGFBP3, FAT3,
SLC44A1, GDPGP1, NFATC2, NBPF14, SPOCK2, RAP2B, GOSR2, DRC5, MOSMO, DCP2, GCK, GTPBP8, IKBKG, PCDH7, NPAP1, CSMD2, KCNJ5-AS1, RAD54L2, KLHL42, GRIPAP1, PHF8, GNAI1, GABPB1, SP1, LINC02898,
MAPK6, NACC2, TNRC6C, GREM1, CISD2, SPRING1, PARD3B, SLC7A11, LSM14A, KYNU, GK5, GPRIN3, TIPRL, ABCC6, NDRG4, ABLIM1, MAP3K9, PPARGC1B, SLITRK4, KCNA4, ELK1, KCNJ12, IL1RAPL1, ZDHHC17, LARP4B,
ACVR1B, RDX, TANK, IGF1R, CCDC77, ADAM9, MARCHF5, FHOD1, CACNG8, LANCL3, CACUL1, CSRNP3, SLFN13, DUSP18, PVRIG, MVB12B, DPY19L3, TMEM78, RIMS3, MEF2D, SLCO1B3, SS18, GLCCI1, PHEX, GID4,
WNK3, GDNF, ARNT, SHROOM1, SEMA4C, SOD2, ZDHHC21, TNFSF4, DENND2C, SEPTIN9, DDB1, PLXNC1, UNC5B, RNF121, PRSS23, AKAIN1, METTL16, ZNF670, TMOD2, CEP162, STK36, PLEKHA2, CPSF6, CCDC174, ATXN7L3B,
MICA, TSPAN1, SYTL4, ARL6IP6, QSOX2, SMCHD1, SREK1, RABGAP1, PLAAT5, GSN, BSN, NDUFS2, PTEN, PTBP3, DNAJC19, IFTAP, CHST15, SLC1A4, PALM2AKAP2, LILRB1, NUDT3, DUSP6, ZNF175, CEP135, DDHD1,
GEMIN6, TSPAN14, CRY2, FASLG, GPRASP3, LRP8, GASK1A, ABHD13, UBE2H, LYRM7, LPAR3, MLXIP, B3GALT5, MTPN, IFNAR2, SLC23A3, CHRFAM7A, NPBWR1, LONRF1, AGO3, SPOPL, ZNF610, CBX3, TBC1D2B, GNA14,
PAGR1, YAE1, ZFP1, PAG1, NPTXR, MACC1, SPATA13, BEX4, SLC36A1, TMEM245, FOXP4, NACC1, PRRG3, ZXDA, CLSTN3, PAX3, ELOF1, WNT2B, ELK4, SLC22A4, SRCAP, TUBD1, CLEC4D, ZDHHC7, HEMGN,
CDH2, USF3, ZNF431, STAT5A, RNF213, RAPGEF1, LIN52, PCNX1, ANK3, DSG2, ADAMTS4, KIF13A, LFNG, NUS1, USP27X, ATOH8, WDR3, CBY3, JAZF1, GPX6, JPH2, ZKSCAN4, MTO1

Weak evidence from HITS-CLIP, PMID 24906430 (47):
FIG4, NECAB1, SMIM15, NFAT5, TMEM79, CLEC14A, HYCC2, LNPEP, NFAM1, ABCF3, BHLHE40, MUC15, ZBTB42, LY6G6E, NMRK1, CFAP418, SYT17, SYT2, FGF9, CD2AP, WNT9A, MED28, FAM216B, KIF5C, PRKX,
NKTR, ZMAT4, ZDHHC22, PKNOX1, HRK, HMGN5, NSUN3, TMPPE, REEP3, UGT8, KCNB1, VAPB, NOTCH2NLA, EHD2, HPS4, DONSON, WNT7A, TBX4, ITGBL1, ASAH2B, WSCD2, MCTS1

Weak evidence from HITS-CLIP, PMID 27418678 (5):
- EAF1 (ELL associated factor 1)
- ETFDH (electron transfer flavoprotein dehydrogenase)
- FOXL2NB (FOXL2 neighbor)
- MATN1 (matrilin 1)
- TAT (tyrosine aminotransferase)

Weak evidence from HITS-CLIP, PMID 28735896 (1):
AKAP11

Weak evidence from PAR-CLIP, HITS-CLIP, PMID 21572407 (30):
- ARF3 (ARF GTPase 3)
- ASH1L (ASH1 like histone lysine methyltransferase)
- ASS1 (argininosuccinate synthase 1)
- BLOC1S4 (biogenesis of lysosomal organelles complex 1 subunit 4)
- CLEC12A (C-type lectin domain family 12 member A)
- CYLD (CYLD lysine 63 deubiquitinase)
- EGR3 (early growth response 3)
- EPHB3 (EPH receptor B3)
- FAM180B (family with sequence similarity 180 member B)
- LILRB2 (leukocyte immunoglobulin like receptor B2)
- MGAT5 (alpha-1,6-mannosylglycoprotein 6-beta-N-acetylglucosaminyltransferase)
- MYADM (myeloid associated differentiation marker)
- NBPF10 (NBPF member 10)
- NDUFS1 (NADH:ubiquinone oxidoreductase core subunit S1)
- NUP37 (nucleoporin 37)
- PALS2 (protein associated with LIN7 2, MAGUK p55 family member)
- PELP1 (proline, glutamate and leucine rich protein 1)
- PLCXD1 (phosphatidylinositol specific phospholipase C X domain containing 1)
- RHCG (Rh family C glycoprotein)
- SLC12A2 (solute carrier family 12 member 2)
- SLC16A9 (solute carrier family 16 member 9)
- SV2B (synaptic vesicle glycoprotein 2B)
- SYT5 (synaptotagmin 5)
- TAOK1 (TAO kinase 1)
- TIMM10 (translocase of inner mitochondrial membrane 10)
- UGT2B4 (UDP glucuronosyltransferase family 2 member B4)
- VAC14 (VAC14 component of PIKFYVE complex)
- VEGFA (vascular endothelial growth factor A)
- ZNF551 (zinc finger protein 551)
- ZNF562 (zinc finger protein 562)

Weak evidence from PAR-CLIP, PMID 20371350 (6):
- BLTP3A (bridge-like lipid transfer protein family member 3A)
- KCNC4 (potassium voltage-gated channel subfamily C member 4)
- LBR (lamin B receptor)
- LRFN1 (leucine rich repeat and fibronectin type III domain containing 1)
- RAB1A (RAB1A, member RAS oncogene family)
- UBN2 (ubinuclein 2)

Weak evidence from PAR-CLIP, PMID 21572407 (37):
- ABHD18 (abhydrolase domain containing 18)
- AFF2 (ALF transcription elongation factor 2)
- AMMECR1 (AMMECR nuclear protein 1)
- ATAT1 (alpha tubulin acetyltransferase 1)
- ATG10 (autophagy related 10)
- CCDC160 (coiled-coil domain containing 160)
- CD19 (CD19 molecule)
- CEMIP2 (cell migration inducing hyaluronidase 2)
- DMXL1 (Dmx like 1)
- DNTTIP2 (deoxynucleotidyltransferase terminal interacting protein 2)
- EID1 (EP300 interacting inhibitor of differentiation 1)
- FASTKD4 (FASTK mitochondrial RNA regulator 4)
- FICD (FIC domain protein adenylyltransferase)
- FKBP14 (FKBP prolyl isomerase 14)
- IRS1 (insulin receptor substrate 1)
- KCNJ3 (potassium inwardly rectifying channel subfamily J member 3)
- KCNK10 (potassium two pore domain channel subfamily K member 10)
- LAMTOR3 (late endosomal/lysosomal adaptor, MAPK and MTOR activator 3)
- MC2R (melanocortin 2 receptor)
- MESD (mesoderm development LRP chaperone)
- MLLT6 (MLLT6, PHD finger containing)
- MTA3 (metastasis associated 1 family member 3)
- NLRP8 (NLR family pyrin domain containing 8)
- OCLN (occludin)
- OPN5 (opsin 5)
- PLCL1 (phospholipase C like 1 (inactive))
- POT1 (protection of telomeres 1)
- RASSF6 (Ras association domain family member 6)
- SLC6A6 (solute carrier family 6 member 6)
- STRBP (spermatid perinuclear RNA binding protein)
- STRN (striatin)
- SUMO1 (small ubiquitin like modifier 1)
- TFCP2 (transcription factor CP2)
- TNRC6B (trinucleotide repeat containing adaptor 6B)
- TRAF5 (TNF receptor associated factor 5)
- UBTF (upstream binding transcription factor)
- ZNF556 (zinc finger protein 556)

Weak evidence from PAR-CLIP, PMID 22012620 (12):
- CCN2 (cellular communication network factor 2)
- IGBP1 (immunoglobulin binding protein 1)
- ESYT2 (extended synaptotagmin 2)
- IL5RA (interleukin 5 receptor subunit alpha)
- CCDC169 (coiled-coil domain containing 169)
- RIC8A (RIC8 guanine nucleotide exchange factor A)
- TATDN2 (TatD DNase domain containing 2)
- DYRK2 (dual specificity tyrosine phosphorylation regulated kinase 2)
- ISLR2 (immunoglobulin superfamily containing leucine rich repeat 2)
- WAPL (WAPL cohesin release factor)
- HAT1 (histone acetyltransferase 1)
- VANGL1 (VANGL planar cell polarity protein 1)

Weak evidence from PAR-CLIP, PMID 22100165 (3):
DRAXIN, IFNA6, SEMA4F

Weak evidence from PAR-CLIP, PMID 23446348 (52):
- AGPS (alkylglycerone phosphate synthase)
- AJAP1 (adherens junctions associated protein 1)
- ANKRD44 (ankyrin repeat domain 44)
- AR (androgen receptor)
- BACH1 (BTB domain and CNC homolog 1)
- BRI3BP (BRI3 binding protein)
- BRMS1L (BRMS1 like transcriptional repressor)
- CASD1 (CAS1 domain sialic acid O acetyltransferase 1)
- CCT4 (chaperonin containing TCP1 subunit 4)
- CD180 (CD180 molecule)
- CFL2 (cofilin 2)
- CLIC4 (CLIC family member 4)
- CRK (CRK proto-oncogene, adaptor protein)
- DBT (dihydrolipoamide branched chain transacylase E2)
- EIF5 (eukaryotic translation initiation factor 5)
- FBXO9 (F-box protein 9)
- HHIP (hedgehog interacting protein)
- HMGB2 (high mobility group box 2)
- IL20RB (interleukin 20 receptor subunit beta)
- IL6ST (interleukin 6 cytokine family signal transducer)
- INTU (inturned planar cell polarity protein)
- KCNK1 (potassium two pore domain channel subfamily K member 1)
- KLHL23 (kelch like family member 23)
- KPNA4 (karyopherin subunit alpha 4)
- LONRF3 (LON peptidase N-terminal domain and ring finger 3)
- LRRC63 (leucine rich repeat containing 63)
- MMAB (metabolism of cobalamin associated B)
- MON1B (MON1 vesicular trafficking associated B)
- NEXMIF (neurite extension and migration factor)
- PDCD10 (programmed cell death 10)
- PHAX (phosphorylated adaptor for RNA export)
- PIAS1 (protein inhibitor of activated STAT 1)
- PIK3CG (phosphatidylinositol-4,5-bisphosphate 3-kinase catalytic subunit gamma)
- PIK3R1 (phosphoinositide-3-kinase regulatory subunit 1)
- PLAG1 (PLAG1 zinc finger)
- PLRG1 (pleiotropic regulator 1)
- RHOQ (ras homolog family member Q)
- SCIN (scinderin)
- SLC35E3 (solute carrier family 35 member E3)
- STARD8 (StAR related lipid transfer domain containing 8)
- TBPL1 (TATA-box binding protein like 1)
- TECRL (trans-2,3-enoyl-CoA reductase like)
- TSPAN2 (tetraspanin 2)
- UCHL3 (ubiquitin C-terminal hydrolase L3)
- VENTX (VENT homeobox)
- WDR17 (WD repeat domain 17)
- WDR72 (WD repeat domain 72)
- ZBTB20 (zinc finger and BTB domain containing 20)
- ZC3H6 (zinc finger CCCH-type containing 6)
- ZDHHC5 (zDHHC palmitoyltransferase 5)
- ZMYM2 (zinc finger MYM-type containing 2)
- ZNF780A (zinc finger protein 780A)

Weak evidence from PAR-CLIP, PMID 23592263 (5):
- FAM177A1 (family with sequence similarity 177 member A1)
- NR3C1 (nuclear receptor subfamily 3 group C member 1)
- PNRC1 (proline rich nuclear receptor coactivator 1)
- SERINC1 (serine incorporator 1)
- SH3PXD2A (SH3 and PX domains 2A)

Weak evidence from PAR-CLIP, PMID 24398324 (1):
PPTC7

Weak evidence from PAR-CLIP, PMID 26701625 (2):
- SF1 (splicing factor 1)
- SBF1 (SET binding factor 1)

Weak evidence from PAR-CLIP, PMID 27292025 (1):
- TRMT112 (tRNA methyltransferase activator subunit 11-2)
